Curated chemical-gene interactions, Comparative Toxicogenomics Database
Organism: Homo sapiens

The compound results in increased expression of protein:
- A2M, PROC, SERPINA1, SERPINA5 (PMID 10928463)
- CD19, CD4, FCER2 (PMID 10813102)
- CP, CRP, VWF (PMID 12616983)
- F8, PLG (PMID 12618251)
- SERPINC1, SERPIND1 (PMID 15318540)
- F7 (PMID 12616980)
- SHBG (PMID 14981370)

The compound results in decreased expression of protein:
- LHB, VCAM1 (PMID 17105841)
- PROS1, SERPINC1 (PMID 10928463)
- C4BPB (PMID 14551147)
- PLAT (PMID 12618251)
- PROC (PMID 15318540)

The compound results in increased activity of protein:
- CPB2 (PMID 14981370)
- F2 (PMID 8908527)
- PLAT (PMID 12618251)
- PLG (PMID 15318540)
- PROC (PMID 11994571)

The compound results in decreased activity of protein:
- PROS1, SERPINC1 (PMID 11994571)
- SERPINE1 (PMID 14981370)

The compound affects the activity of protein:
- PROC (PMID 10636369)

Interactions in context:
- F5 gene polymorphism promotes the reaction [the compound results in decreased expression of C4BPB protein] (PMID 14551147)
- Simvastatin inhibits the reaction [the compound results in increased expression of CRP protein] (PMID 17105841)
- F7 gene polymorphism affects the reaction [the compound results in increased expression of F7 protein] (PMID 12616980, 12616980)
- the compound results in increased expression of [FGA protein binds to FGB protein binds to FGG protein] (PMID 12616980, 12616983, 12618251)
- Simvastatin promotes the reaction [the compound results in decreased expression of LHB protein] (PMID 17105841)
- Simvastatin promotes the reaction [the compound results in decreased expression of VCAM1 protein] (PMID 17105841)

Compound: ethinyl estradiol-desogestrel combination (MeSH C442659)
